TLR5 (Homo sapiens): relations recorded in PhosphoSitePlus

TLR5 has its phosphorylation controlled by PRKD1 [PMID 17442957, 20557879].